phosphoramidate--hexose phosphotransferase
Rhea reaction RHEA:10972

Enzyme classification: EC 2.7.1.62, phosphoramidate--hexose phosphotransferase
Equation: phosphoramidate + a D-hexose + H(+) = alpha-D-hexose 1-phosphate + NH4(+)
Left side:
- phosphoramidate: CHEBI:29920; formula H2NO3P, charge -2; SMILES NP(=O)([O-])[O-]
- a D-hexose [D-hexose]: CHEBI:4194; formula C6H12O6, charge 0
- H(+) [hydron]: CHEBI:15378; formula H, charge 1; SMILES [H+]
Right side:
- alpha-D-hexose 1-phosphate [α-D-hexose 1-phosphate(2−)]: CHEBI:57734; formula C6H11O9P, charge -2; SMILES O=P([O-])([O-])O[C@H]1O[C@H](CO)C(O)C(O)C1O
- NH4(+) [ammonium]: CHEBI:28938; formula H4N, charge 1; SMILES [NH4+]
Status: approved, chemically balanced.
Gene Ontology function: GO:0047329 phosphoramidate-hexose phosphotransferase activity
Cross-references: MetaCyc 2.7.1.62-RXN; KEGG R03148
Comment: Published in: "Phosphoramidate-hexose transphosphorylase." Smith, R.A. and Thiesen, M.C. Methods Enzymol 9:403-407 (1966)
